A drug

Properties
Formula: C6H14O6
Exact mass: 182.0790
Mol weight: 182.17

Efficacy
Antihypertensive (intracranial, intraocular), Diagnostic aid (renal function determination), Diuretic

The drug described above: Mannitol (USP)
KEGG drug D00062
Also called: D-Mannitol (JP19); Osmitrol (TN); Tobrex (TN); Bronchitol (TN)

Classification
Anatomical Therapeutic Chemical (ATC) classification > A ALIMENTARY TRACT AND METABOLISM > A06 DRUGS FOR CONSTIPATION > A06A DRUGS FOR CONSTIPATION > A06AD Osmotically acting laxatives > A06AD16 Mannitol
Anatomical Therapeutic Chemical (ATC) classification > B BLOOD AND BLOOD FORMING ORGANS > B05 BLOOD SUBSTITUTES AND PERFUSION SOLUTIONS > B05B I.V. SOLUTIONS > B05BC Solutions producing osmotic diuresis > B05BC01 Mannitol
Anatomical Therapeutic Chemical (ATC) classification > B BLOOD AND BLOOD FORMING ORGANS > B05 BLOOD SUBSTITUTES AND PERFUSION SOLUTIONS > B05C IRRIGATING SOLUTIONS > B05CX Other irrigating solutions > B05CX04 Mannitol
Anatomical Therapeutic Chemical (ATC) classification > R RESPIRATORY SYSTEM > R05 COUGH AND COLD PREPARATIONS > R05C EXPECTORANTS, EXCL. COMBINATIONS WITH COUGH SUPPRESSANTS > R05CB Mucolytics > R05CB16 Mannitol
Anatomical Therapeutic Chemical (ATC) classification > V VARIOUS > V04 DIAGNOSTIC AGENTS > V04C OTHER DIAGNOSTIC AGENTS > V04CX Other diagnostic agents > V04CX04 Mannitol
USP drug classification > Respiratory Tract/Pulmonary Agents > Cystic Fibrosis Agents > Cystic Fibrosis Agents, Other > Mannitol
Therapeutic category of drugs in Japan > 2  Agents affecting individual organs > 21  Cardiovascular agents > 219  Miscellaneous > 2190  Miscellaneous
Drugs listed in the Japanese Pharmacopoeia > Chemicals
New drug approvals in Europe [br08329.html] > European public assessment reports (EPAR) authorised medicine

Comment
Osmotic diuretics
Same as: C00392
Therapeutic category: 2190
ATC code: A06AD16 B05BC01 B05CX04 R05CB16 V04CX04
Product: D00062<JP/US>
Product (mixture): D04271<JP/US>

Cross-references
CAS: 69-65-8
PubChem: 7847130
ChEBI: 16899
PDB-CCD: MTL[PDBj]
LigandBox: D00062
J-GLOBAL: J2.369H
